methyl-beta-cyclodextrin
Oryctolagus cuniculus, Comparative Toxicogenomics Database, MeSH C108732

Effects on cell and tissue processes:
- methyl-beta-cyclodextrin results in decreased cholesterol biosynthetic process, in Erythrocytes (PMID 16620793)
- methyl-beta-cyclodextrin affects the reaction [Quercetin inhibits the reaction [tert-Butylhydroperoxide results in increased lipid catabolic process]], in Erythrocytes (PMID 16620793)
- methyl-beta-cyclodextrin affects the reaction [Rutin inhibits the reaction [tert-Butylhydroperoxide results in increased lipid catabolic process]], in Erythrocytes (PMID 16620793)
- methyl-beta-cyclodextrin affects the reaction [Quercetin inhibits the reaction [tert-Butylhydroperoxide results in increased reactive oxygen species biosynthetic process]], in Erythrocytes (PMID 16620793)
- methyl-beta-cyclodextrin affects the reaction [Rutin inhibits the reaction [tert-Butylhydroperoxide results in increased reactive oxygen species biosynthetic process]], in Erythrocytes (PMID 16620793)
